Category: Basal body;Nucleoplasm
Organism: Homo sapiens
Source: HPA subcellular, additional location

Members (6):
BAG3, CCDC88A, DDX59, PRKAG1, PRKD3, SH3D21